MNXR105764: Y+LAT2 Utilized transport

Reaction: L-leucine [side 1] + L-asparagine [side 2] + Na(+) [side 2] = L-leucine [side 2] + L-asparagine [side 1] + Na(+) [side 1]
Mass and charge balanced. Transport between compartments.
Compounds:
- L-leucine (MNXM1106761; chebi:57427), C6H13NO2, charge 0, SMILES CC(C)C[C@H]([NH3+])C(=O)[O-]
- L-asparagine (MNXM1107821; chebi:58048), C4H8N2O3, charge 0, SMILES NC(=O)C[C@H]([NH3+])C(=O)[O-]
- Na(+) (MNXM27; chebi:29101), Na, charge 1, SMILES [Na+]

The same reaction in each source database:
- BiGG r1846 (Y+LAT2 Utilized transport): L-Asparagine [cytosol] + Sodium [cytosol] + L-Leucine [extracellular] = L-Leucine [cytosol] + L-Asparagine [extracellular] + Sodium [extracellular]
- VMH r1846: Sodium [extracellular] + L-asparagine [extracellular] + L-leucine [cytosol] => Sodium [cytosol] + L-asparagine [cytosol] + L-leucine [extracellular]
